The Nedd4-Family Interacting Protein-2 (Nedd4) Family (TC 8.A.30)
============================================================

Transporter Classification Database family. Class 8: Accessory Factors Involved in Transport; subclass 8.A: Auxiliary transport proteins. Superfamily: Synaptotagmin Domain-containing (SynapD) Superfamily. 9 transport systems.

8.A.30.1.1  Nedd4-2 (1004 aas, 0 TMSs: Ubiquitin protein ligase, E3)/Nedd4 interacting protein-2 (311 aas; 3 TMSs: ww domain binding protein 5 (N4WBP5A)) (Zhou, et al., 2007)AnimalsNedd4-2/Nedd4-interacting protein-2 of Mus musculus Nedd4-2 (Q8CFI0) Nedd4-interacting protein-2 (Q91ZP6)
Proteins: Nedd4l (Q8CFI0) - E3 ubiquitin-protein ligase NEDD4-like - Mus musculus (Mouse) - Cytoplasm; Ndfip2 (Q91ZP6) - NEDD4 family-interacting protein 2 - Mus musculus (Mouse) - 2 TMS - Golgi apparatus membrane / Multi-pass membrane protein
Structures: 1WR3, 1WR4, 1WR7
PMIDs: 15489334, 16141072, 12050153, 15252135, 11149908, 12424229, 11742982, 11244092, 15123669, 14993279, 15958725, 17114649, 17242355
Pfam: PF10176, PF00168, PF00632, PF00397

8.A.30.1.2  E3 Ubiquitin protein ligase, NEDD4
Example: NEDD4 of Homo sapiens (P46934) [Animals]
Protein: NEDD4 (P46934) - E3 ubiquitin-protein ligase NEDD4 - Homo sapiens (Human) - Cytoplasm
Structures: 2KPZ, 2KQ0, 2M3O, 2XBB, 2XBF, 3B7Y, 4BBN, 4BE8, 4N7F, 4N7H, 5C91, 5AHT, 5C7J

8.A.30.1.3  Uncharacterized protein of 473aas and 3 TMSs
Example: Uncharacterized protein of Branchiostoma floridae (C3XWE5) [Animals]
Protein: C3XWE5 - Putative uncharacterized protein - Branchiostoma floridae (Florida lancelet) - 3 TMS

8.A.30.1.4  E3 ubiquitin-protein ligase of 809 aas, RSP5, MDP1, NPI1. RSP5 is a component of a RSP5 ubiquitin ligase complex which specifies polyubiquitination and intracellular trafficking of the general amino acid permease GAP1 as well as other cell surface proteins including FUR4, MAL61, PMA1 and STE2 (Abe and Iida 2003; Pizzirusso and Chang 2004). It plays a role in calcineurin-dependent regulation of endocytosis (Zhu et al. 2020).
Example: RSP5 of Sacchaomyces cerevisiae
Substrates: protein
Protein: RSP5 (P39940) - E3 ubiquitin-protein ligase RSP5 - Saccharomyces cerevisiae (strain ATCC 204508 / S288c) (Baker's yeast) - Cytoplasm
Structures: 3OLM, 4LCD, 5HPL

8.A.30.1.5  E3 ubiquitin-protein ligase Nedd-4 (NEDD4) of 1007 aas. Nedd4 antagonizes Notch signaling by promoting degradation of Notch and Deltex. This function may be important for protecting unstimulated cells from sporadic activation of Notch signaling (Sakata et al. 2004). Drosophila Nedd4 (dNedd4) is a HECT E3 ubiquitin ligase present in two major isoforms: short (dNedd4S) and long (dNedd4Lo), with the latter containing two unique regions (N terminus and Middle). Although dNedd4S promotes neuromuscular synaptogenesis (NMS), dNedd4Lo inhibits it and impairs larval locomotion (Wasserman et al. 2019). dNedd4Lo destabilizes dAmph in muscles, leading to impaired T-tubule formation and muscle function (Safi et al. 2016).
Example: Nedd4 of Drosophila melanogaster (Fruit fly)
Protein: Nedd4 (Q9VVI3) - E3 ubiquitin-protein ligase Nedd-4 - Drosophila melanogaster (Fruit fly) - Cytoplasm
Structures: 2EZ5

8.A.30.1.6  
Protein: YAP1 (P46937) - Transcriptional coactivator YAP1 - Homo sapiens (Human)

8.A.30.2.1  Metal homeostasis protein, Bsd2, of 321 aas and 2 or 3 TMSs. It is required for the homeostasis of heavy metal ions such as cadmium, cobalt and copper. It controls metal ion transport and prevents metal hyperaccumulation by negatively regulating the SMF1 and SMF2 metal transport systems (TC#s 2.A.55.1.1 and .1.2, respectively). Under manganese-replete conditions, Bsd2 facilitates trafficking of SMF1 and SMF2 metal transporters to the vacuole where they are degraded (Liu et al. 1997; Liu and Culotta 1999; Stimpson et al. 2006). Bsd2 also binds the ubiquitin ligase Rsp5 to mediate the ubiquitination of transmembrane proteins (Hettema et al. 2004).
Example: Bsd2 of Saccharomyces cerevisiae [Yeast]
Protein: BSD2 (P38356) - Metal homeostatis protein BSD2 - Saccharomyces cerevisiae (strain ATCC 204508 / S288c) (Baker's yeast) - 3 TMS - Endoplasmic reticulum / Multi-pass membrane protein
PMIDs: 7935419, 8091861, 7813418, 9115231, 9988727, 14562095, 14562106, 12872131, 16847258, 18407956
Pfam: PF10176

8.A.30.2.2  Related to metal homeostasis protein of 461aas and 3 putative TMSs
Example: Metal homeostasis protein of Piriformospora indica (G4TIT2) [Fungi]
Protein: G4TIT2 - Related to metal homeostasis protein - Piriformospora indica (strain DSM 11827) - 3 TMS

8.A.30.2.3  Uncharacterized protein of 285aas and 2 putative TMSs
Example: Uncharacterized protein of Ashbya gossypii (Q750M0) [Fungi]
Protein: Q750M0 - AGL063Cp - Ashbya gossypii (strain ATCC 10895 / CBS 109.51 / FGSC 9923 / NRRL Y-1056) (Yeast) - 2 TMS